Organism: Deinococcus geothermalis (strain DSM 11300 / CIP 105573 / AG-3a)

Sub-pathway: AMP from IMP
Step 1 of 2: Adenylosuccinate synthetase, gene purA (Dgeo_0205), UniProt Q1J1X6, EC 6.3.4.4
  IMP + L-aspartate + GTP = N(6)-(1,2-dicarboxyethyl)-AMP + GDP + phosphate + 2 H(+) [RHEA:15753]
  Cofactors: Mg(2+)
  Location: Cytoplasm
  Evidence for the pathway: by sequence model

Pathway: AMP biosynthesis via de novo pathway (purine metabolism) in Deinococcus geothermalis (strain DSM 11300 / CIP 105573 / AG-3a).
